Equation: L-phenylalanine + pyruvate = 3-phenylpyruvate + L-alanine
Participants:
- L-phenylalanine [L-phenylalanine zwitterion]: CHEBI:58095; formula C9H11NO2, charge 0; SMILES [NH3+][C@@H](Cc1ccccc1)C(=O)[O-]
- pyruvate: CHEBI:15361; formula C3H3O3, charge -1; SMILES CC(=O)C(=O)[O-]
- 3-phenylpyruvate [keto-phenylpyruvate]: CHEBI:18005; formula C9H7O3, charge -1; SMILES O=C([O-])C(=O)Cc1ccccc1
- L-alanine [L-alanine zwitterion]: CHEBI:57972; formula C3H7NO2, charge 0; SMILES C[C@H]([NH3+])C(=O)[O-]
Reaction SMILES (left to right): [NH3+][C@@H](CC1=CC=CC=C1)C(=O)[O-].CC(=O)C(=O)[O-]>>O=C([O-])C(=O)CC1=CC=CC=C1.C[C@H]([NH3+])C(=O)[O-]
Status: approved, chemically balanced.
Specific form of: a 2-oxocarboxylate + L-alanine = an L-alpha-amino acid + pyruvate (RHEA:19953)

Enzymes curated in Swiss-Prot (3 proteins, 3 organisms):
- Aedes aegypti (Yellowfever mosquito) (Culex aegypti): HKT (Q0IG34; experimental; PMID:12220660)
- Atropa belladonna (Belladonna) (Deadly nightshade): ArAT4 (A0A0D3LQY6; physiological direction left-to-right; experimental; PMID:25228340)
- Drosophila melanogaster (Fruit fly): Agxt (Q9W3Z3; experimental; PMID:12220660)

Literature: PMID:38593075, PMID:12220660, PMID:14070

Enzyme classification: EC 2.6.1.58, phenylalanine(histidine) transaminase
Gene Ontology function: GO:0047312 L-phenylalanine:pyruvate transaminase activity
Cross-references: Reactome R-HSA-893593.4; MetaCyc 2.6.1.58-RXN; KEGG R00692
Rhea entry RHEA:13053.
